LACRT: innate immunity interactions
Curated in InnateDB. Organism: Homo sapiens.

- APP physically associates with LACRT (physical association). protein array, PMID 21832049